An enzyme

[Reaction]
* questin + NADPH + H+ + O2 = demethylsulochrin + NADP+

[Reactions in KEGG]
* Questin hydroquinone + NADP+ <=> Questin + NADPH + H+ (R02417)

[Substrates]
* questin; NADPH; H+; O2

[Products]
* demethylsulochrin; NADP+

The enzyme described above: questin monooxygenase
EC 1.14.13.43
Class: Oxidoreductases > Acting on paired donors, with incorporation or reduction of molecular oxygen > With NADH or NADPH as one donor, and incorporation of one atom of oxygen into the other donor
Systematic name: questin,NADPH:oxygen oxidoreductase (hydroxylating, anthraquinone-ring-opening)
Also called: questin oxygenase

[Comment]
* The enzyme cleaves the anthraquinone ring of questin to form a benzophenone. Involved in the biosynthesis of the seco-anthraquinone (+)-geodin.

[History]
* EC 1.14.13.43 created 1992

[References]
* Fujii I et al. A novel anthraquinone ring cleavage enzyme from Aspergillus terreus. J Biochem (Tokyo) 103:878-83 (1988) PMID:3182756
